Somatostatin
organism not stated, Comparative Toxicogenomics Database, MeSH D013004

Somatostatin affects the localization of protein:
- GNB2, NR3C1 (PMID 15955845)

Interactions in context:
- Somatostatin analog binds to and results in increased activity of SSTR2 protein (PMID 21395312)
